Relations of Homo sapiens ATP5F1B in PathBank, through Pathway Commons
These relations were computed from reaction records, so a cited paper may support only one of the underlying steps.

ATP5F1B catalyses a step that follows the step catalysed by GALK1; GCK.
ATP5F1B catalyses a step that precedes the step catalysed by ACLY; GALK1; GCK; MAT2A; MAT2B; QARS1.